Organism: Toxoplasma gondii ME49
Source: Library of Apicomplexan Metabolic Pathways (LAMP)

Enzymes:
- Choline dehydrogenase; EC Number: 1.1.99.1; Gene id: TGME49_313950
- Betaine aldehyde dehydrogenase; EC Number: 1.2.1.8; Gene id: TGME49_222160; Protein localisation: Cytosol; Localisation data source: Previous publication
- Phosphoethanolamine N-methyltransferase; EC Number: 2.1.1.103; Gene id: TGME49_293830; Protein localisation: Nucleus; Localisation data source: Previous publication
- Choline kinase; EC Number: 2.7.1.32; Gene id: TGME49_320630
- Choline-phosphate cytidylyltransferase; EC Number: 2.7.7.15; Gene id: TGME49_216930; Protein localisation: Nucleus; Localisation data source: Previous publication
- Diacylglycerol choline phosphotransferase; EC Number: 2.7.8.2; Gene id: TGME49_257510
- Diacylglycerol choline phosphotransferase; EC Number: 2.7.8.2; Gene id: TGME49_261760
- Diacylglycerol choline phosphotransferase; EC Number: 2.7.8.2; Gene id: TGME49_276190
- Phospholipase A2; EC Number: 3.1.1.4; Gene id: TGME49_212130; Protein localisation: Plasma membrane; Localisation data source: Previous publication
- Phospholipase A2; EC Number: 3.1.1.4; Gene id: TGME49_231370
- Phospholipase A2; EC Number: 3.1.1.4; Gene id: TGME49_254420
- Phospholipase A2; EC Number: 3.1.1.4; Gene id: TGME49_305140; Protein localisation: Nucleus; Localisation data source: Previous publication
- Lysophospholipase; EC Number: 3.1.1.5; Gene id: TGME49_226390
- Lysophospholipase; EC Number: 3.1.1.5; Gene id: TGME49_306330; Protein localisation: Cytosol; Localisation data source: Previous publication
- Phospholipase C; EC Number: 3.1.4.3; Gene id: TGME49_248830; Protein localisation: Plasma membrane; Nucleus?; Localisation data source: Apiloc; Previous publication
- Glycerophosphodiester phosphodiesterase; EC Number: 3.1.4.46; Gene id: TGME49_256090; Protein localisation: Mitochondrion; Localisation data source: Previous publication
- Glycerophosphodiester phosphodiesterase; EC Number: 3.1.4.46; Gene id: TGME49_263270; Protein localisation: Plasma membrane; Localisation data source: Previous publication
- SEC14; EC Number: none; Gene id: TGME49_202410
- SEC14; EC Number: none; Gene id: TGME49_237000; Protein localisation: Cytosol; Localisation data source: Previous publication
- SEC14; EC Number: none; Gene id: TGME49_254390; Protein localisation: Cytosol; Localisation data source: Previous publication

This is the pathway Phosphatidylcholine metabolism

Phospholipids are crucial components of the cell membrane bilayers. Most of these phospholipids are composed of a diglyceride (diacylglycerol) moiety, a phosphate group and a simple organic molecule such as choline, serine or ethanolamine. The anionic phosphate group and polar groups such as choline forms the hydrophilic head and the fatty acid chains in diacylglycerol forms the hydrophobic tails in the membrane bilayer. A phospholipid with choline as simple organic molecule is phosphatidylcholine and it is also known as lecithin.
Toxoplasma gondii can de novo synthesise phospholipids such as phosphatidylcholine, phosphatidylethanolamine and phosphatidylserine. Gupta et al has quantified the composition of different phospholipids in free T. gondii parasites. According to this, the most abundant phospholipid is phosphatidylcholine (75%) and it is followed by phosphatidylethanolamine (10%). Other phospholipids quantified are phosphatidylinositol (7.5%), phosphatidylserine (6%) and phosphatidate (1%) [1]. This study also demonstrated that phosphatidylcholine is de novo synthesised from choline acquired from the medium. The phosphatidylcholine synthesis is doubled in intracellular type medium when compared to the extracellular type medium. The presence of de novo biosynthesis pathway is also confirmed by measuring the specific activity of the terminal enzyme, diacylglycerol-choline phosphotransferase. In addition, the treatment with choline analogue, dimethyl-ethanolamine has resulted in reduced phosphatidylcholine production and has slowed down growth and division of T. gondii parasites. This reduced level of progeny is due to its inability to produce cell membranes. It also showed the de novo synthesis of phosphatidylethanolamine from ethanolamine in medium. There was no significant methylation of phosphatidylethanolamine to phosphatidylcholine observed even with addition of co-substrate S-adenosylmethionine in the medium [1]. Although one of the two enzymes required for this methylation (2.1.1.71) is absent (phosphatidylethanolamine and phosphatidylserine metabolism), the enzyme phosphoethanolamine N-methyl transferase (converts phosphoethanolamine to choline phosphate) is present in T. gondii genome. The enzymes which catalyse breakdown of phosphatidylcholine and enzymes which synthesise betaine from choline are also present in T. gondii genome. Of these enzymes, the enzymes which catalyse betaine synthesis are absent in Plasmodium falciparum. Other than these, all the enzymes in T. gondii are also present in P. falciparum.

Sources and fates of metabolites:
- substrate O-Phosphoethanolamine, from Phosphatidylethanolamine and phosphatidylserine metabolism
- product Phosphatidylcholine, used in Phosphatidylethanolamine and phosphatidylserine metabolism
- substrate S-adenosylmethionine, from Methionine metabolism
- product S-adenosylhomocysteine, used in Methionine metabolism
- substrate Choline, from Host
- product Betaine, used in Host
- substrate 1,2-Diacylglycerol, from Phosphatidylethanolamine and phosphatidylserine metabolism, Inositol phosphate metabolism
